# Cdk1/2 inhibitor III
Type: synthetic organic

Targets:
cyclin dependent kinase 1 [CDK1] (inhibitor, inhibition; pIC50 9.2; human; PMID 15974571)
cyclin dependent kinase 2 [CDK2] (inhibitor, inhibition; pIC50 9.3; human; PMID 15974571)
fms related receptor tyrosine kinase 1 [FLT1] (inhibitor, inhibition; pIC50 7.5; human; PMID 15974571)